Regulator: MSL2
Type: protein
Organism: Homo sapiens
Identifier: Q9HCI7
Protein name: E3 ubiquitin-protein ligase MSL2

Targets:
1. MSL2 is a component of MSL acetyltransferase (complex). PMID 16227571
2. MSL2 down-regulates the activity of H2BC21 by monoubiquitination at Lys35. PMID 21726816
3. MSL2 down-regulates the activity of TP53 by ubiquitination. PMID 19033443